Reaction: L-1-PHOSPHATIDYL-SERINE + ethanolamine = L-1-PHOSPHATIDYL-ETHANOLAMINE + L-serine
Mass and charge balanced.

The same reaction in each source database:
- ModelSEED: L-Serine + L-1-PHOSPHATIDYL-ETHANOLAMINE = Aminoethanol + L-1-PHOSPHATIDYL-SERINE

Names: L-serine-phosphatidylethanolamine phosphatidyltransferase; L-1-phosphatidylethanolamine:L-serine phosphatidyltransferase; PTDSS2 (gene name); RXN-1382.c; phosphatidylserine synthase 2; serine-exchange enzyme II; RXN-1382.e
EC numbers: 2.7.8.29 (L-serine-phosphatidylethanolamine phosphatidyltransferase)
Source identifiers: ModelSEED rxn23676, ModelSEED rxn23699
MetaNetX MNXR176692
